Operon: ykfJ-prfH
Species: Escherichia coli K-12 MG1655
Database: RegulonDB 14.5
Location: 253467-254202, forward strand
Promoter sequences: the transcription start is the capital letter

Genes in order:
1. ykfJ (b0235): RNA ligase superfamily protein YkfJ
2. prfH (b0236): putative peptide chain release factor

Transcription units:
- ykfJ, prfH. Weak evidence.
